Wild-type IDH1 in GBM cells
The TRiC/CCT Complex at the Crossroads of Metabolism and Hypoxia in GBM: Implications for IDH-Dependent Therapeutic Targeting. Giusi Alberti, et al. Int J Mol Sci. 2026 Jan;27(1). PMC12785705, F2

The role of wild-type IDH1 in GBM cells. In glioblastoma cells with wild-type IDH1, hypoxic conditions shift IDH1 activity from oxidative decarboxylation toward reductive carboxylation, using NADPH to convert α-ketoglutarate (α-KG) into isocitrate and citrate (red arrows). This metabolic rewiring supports lipid synthesis and tumor adaptation to hypoxia, while increased NADPH consumption may reduce redox buffering capacity. The α-KG produced or recycled through transamination of glutamate can also feed the mitochondrial TCA cycle, supporting anabolic growth and cell invasion (the dashed arrows show a pathway that is less strongly activated). Hypoxia also suppresses prolyl hydroxylase (PHD) activity, stabilizing HIF-α, which translocates to the nucleus and dimerizes with aryl hydrocarbon nuclear receptor translocator (ARNT), binding hypoxia response elements (HREs) to activate genes promoting angiogenesis, glycolysis, and survival. In parallel, hypoxic accumulation of PHD3 can lead to TRiC/CCT–PHD3–vimentin complex formation around the perinuclear region, contributing to cytoskeletal remodeling and enhanced tumor invasiveness through TRiC/CCT–pVHL chaperone interactions. Created in BioRender. Caruso Bavisotto, C. (2025) https://BioRender.com/eshcd2
